MNXR157662: Galactolipid galactosyltransferase(16:1(9Z)/16:0)

Reaction: 1,2-Diacyl-sn-glycerol(14:0/16:3(6Z,9Z,12Z)) + Digalactosyl-diacylglycerol(16:1(9Z)/16:0) = 1,2-Diacyl-3-O-galactosyl-sn-glycerol(14:0/16:3(6Z,9Z,12Z)) + 1,2-Diacyl-3-O-galactosyl-sn-glycerol(16:1(9Z)/16:0)
Not balanced or not checked.
Compounds:
- 1,2-Diacyl-sn-glycerol(14:0/16:3(6Z,9Z,12Z)) (MNXM1091501; biggM:12dgr140163n4)
- Digalactosyl-diacylglycerol(16:1(9Z)/16:0) (MNXM1092839; biggM:dgdg1619Z160)
- 1,2-Diacyl-3-O-galactosyl-sn-glycerol(14:0/16:3(6Z,9Z,12Z)) (MNXM1093365; biggM:mgdg140163n4)
- 1,2-Diacyl-3-O-galactosyl-sn-glycerol(16:1(9Z)/16:0) (MNXM1093366; biggM:mgdg1619Z160)

The same reaction in each source database:
- BiGG GGGT_HDE_PALM_13_h (Galactolipid galactosyltransferase(16:1(9Z)/16:0)): Digalactosyl-diacylglycerol(16:1(9Z)/16:0) + 1,2-Diacyl-sn-glycerol(14:0/16:3(6Z,9Z,12Z)) = 1,2-Diacyl-3-O-galactosyl-sn-glycerol(16:1(9Z)/16:0) + 1,2-Diacyl-3-O-galactosyl-sn-glycerol(14:0/16:3(6Z,9Z,12Z))
